TRAF6- and MEKK1-mediated signal for IFNB production  in the RLH/IPS-1 signaling pathway
TRAF6 and MEKK1 Play a Pivotal Role in the RIG-I-like Helicase Antiviral  Pathway. Ryoko Yoshida, et al. J Biol Chem. 2008 Dec 26;283(52):36211-36220. PMC2662295, FIGURE 5

A model for TRAF6- and MEKK1-mediated signal for IFN-β production in the RLH/IPS-1 signaling pathway. Upon recognition of intracellular dsRNA by RIG-I or MDA5, RLHs recruit IPS-1 through CARD domains, which induces interaction between IPS-1 and TRAF3, TRAF6, FADD, and RIP1. TRAF3 activates TBK1/IKK-i, leading to the activation of IRF3, whereas TRAF6 may interact with MEKK1, which in turn contributes to the activation of IKK and MAPKK, subsequently activates NF-κB and AP-1, respectively. These transcription factors cooperatively activate the IFN-β promoter.

Candidate Homo sapiens genes, from OCR of the figure and alias matching: FADD, TRAF3, TRAF6, IRF3
